Molecular Mechanisms Underlying the Acclimation of Chlamydomonas reinhardtii Against Nitric Oxide Stress
Molecular Mechanisms Underlying the Acclimation of Chlamydomonas reinhardtii Against Nitric Oxide Stress. Eva YuHua Kuo, et al. Front Plant Sci. 2021;12:690763. PMC8374494, F12

Schematic model of nitric oxide (NO) responsive molecular events in Chlamydomonas reinhardtii. The orchestrated implementation of metabolic processes in response to NO is achieved by 1. the modulation of NADPH oxidase (RBOL2) and/or ROS signaling pathway for the regulation of downstream metabolisms, 2. reduction of NO amount via scavenging elements, 3. transient inhibition of photosynthesis together with the induction of the antioxidant defense system and modification of the redox state to prevent oxidative stress, 4. transient attenuation of transcriptional and translational capacity accompanying with the upregulation of the protein trafficking system (ubiquitin, SNARE, and autophagy) and molecular chaperone system for dynamic regulation of protein homeostasis and function, and 5. enhancement of amino acid catabolism and nitrogen/sulfur availability.
